Lipopolysaccharide biosynthesis protein rffA (rffA, b3791, UniProt P27833)

Organism: Escherichia coli K-12 MG1655
EC: 2.6.1.59
General function: Involved in catalytic activity
Specific function: Involved in ECA elongation

Pathways
Secondary Metabolites: enterobacterial common antigen biosynthesis (PW000959); Secondary Metabolites: enterobacterial common antigen biosynthesis 2 (PW002045); Secondary Metabolites: enterobacterial common antigen biosynthesis 3 (PW002046)

Reactions
L-Glutamic acid + dTDP-4-dehydro-6-deoxy-D-glucose + L-Glutamate => Oxoglutaric acid + dTDP-thomosamine
dTDP-4-dehydro-6-deoxy-D-glucose + L-Glutamate => Oxoglutaric acid + dTDP-D-Fucosamine

Metabolites
dTDP-thomosamine; 4,6-Dideoxy-4-oxo-dTDP-D-glucose; alpha-Ketoglutarate; dTDP-D-Fucosamine; L-Glutamate; Oxoglutaric acid

Gene Ontology
Function: binding; catalytic activity; cofactor binding; pyridoxal phosphate binding

References
PMID 8366065, PMID 9278503, PMID 1379743, PMID 16738553